# low-specificity L-threonine aldolase
EC 4.1.2.48
Class: Lyases > Carbon-carbon lyases > Aldehyde-lyases
Systematic name: L-threonine/L-allo-threonine acetaldehyde-lyase (glycine-forming)
Also called: LtaE

Reaction
- (1) L-threonine = glycine + acetaldehyde
- (2) L-allo-threonine = glycine + acetaldehyde

Reactions in KEGG
- L-Threonine <=> Glycine + Acetaldehyde (R00751)
- L-Allothreonine <=> Glycine + Acetaldehyde (R06171)

Substrates
- L-threonine; L-allo-threonine

Products
- glycine; acetaldehyde

Pathways
- Glycine, serine and threonine metabolism (map00260)
- Metabolic pathways (map01100)
- Biosynthesis of secondary metabolites (map01110)
- Microbial metabolism in diverse environments (map01120)

Comment
- Requires pyridoxal phosphate. The low-specificity L-threonine aldolase can act on both L-threonine and L-allo-threonine [1,2]. The enzyme from Escherichia coli can also act on L-threo-phenylserine and L-erythro-phenylserine [4]. The enzyme can also catalyse the aldol condensation of glycolaldehyde and glycine to form 4-hydroxy-L-threonine, an intermediate of pyridoxal phosphate biosynthesis [3]. Different from EC 4.1.2.5, L-threonine aldolase, and EC 4.1.2.49, L-allo-threonine aldolase.

Orthologs
- threonine aldolase (ltaE, THA, K01620): budding yeast GLY1; Arabidopsis THA1, THA2; E. coli ltaE

History
- EC 4.1.2.48 created 2011

References
- Yamada H et al. Crystalline threonine aldolase from Candida humicola. Biochem Biophys Res Commun 39:53-8 (1970) PMID:5438301
- Kumagai H et al. Threonine aldolase from Candida humicola. II. Purification, crystallization and properties. Biochim Biophys Acta 258:779-90 (1972) PMID:5017702
- Liu JQ et al. The GLY1 gene of Saccharomyces cerevisiae encodes a low-specific L-threonine aldolase that catalyzes cleavage of L-allo-threonine and L-threonine to glycine--expression of the gene in Escherichia coli and purification and characterization of the enzyme. Eur J Biochem 245:289-93 (1997) PMID:9151955
- Liu JQ et al. Gene cloning, biochemical characterization and physiological role of a thermostable low-specificity L-threonine aldolase from Escherichia coli. Eur J Biochem 255:220-6 (1998) PMID:9692922
- Kim J et al. Three serendipitous pathways in E. coli can bypass a block in pyridoxal-5'-phosphate synthesis. Mol Syst Biol 6:436 (2010) PMID:21119630
